Causal activity model. Organism: Danio rerio.

1. activity of cfl1 [direct assay: PMID 34601007]
   is causally upstream of or within defense response to bacterium [direct assay: PMID 34601007]
2. lipopolysaccharide binding, enabled by cfl1 [direct assay: PMID 34601007]
3. peptidoglycan binding, enabled by cfl1 [direct assay: PMID 34601007]

Gene products: cfl1

Model: antibacterial activity enabled by cfl1 (D.rerio)